DiffuseToCluster_WithCoop (Virtual Cell model, repository lanceman999/dynamin_model)

cloned from 'Fig7fast' owned by user osmanjhuedu
cloned from 'CSHL 2012 Exercise 7' owned by user ion
cloned from 'CSH_2010_circadian_clock_ODEonly' owned by user les
cloned from 'CSH_2010_circadian_clock' owned by user boris
Minimal model of circadian clock, Vilar et al., PNAS (2002)

Compartments: EC; cell; PM

Species
- C [PM]: initial (((((x - 0.68) ^ 2.0) + ((y - 0.68) ^ 2.0)) >= 0.0069) * 4.86)
- A [cell]: initial 10
- AC [PM]: initial 30
- Dcluster [PM]: initial (((((x - 0.68) ^ 2.0) + ((y - 0.68) ^ 2.0)) <= 0.0069) * 206.7)
- AD [PM]: initial 0
- ACD [PM]: initial 0

Reactions
1. r1: A [cell] + C [PM] <=> AC [PM]
   rate = (((Kf * A) * C) - (Kr * AC))
   with Kf = kfrev s-1.uM-1, Kr = kbrev s-1
   in PM
2. r0: A [cell] + Dcluster [PM] <=> AD [PM]
   rate = (((Kf * A) * Dcluster) - (Kr * AD))
   with Kf = kmem s-1.uM-1, Kr = 0 s-1
   in PM
3. r10: AC [PM] + Dcluster [PM] <=> ACD [PM]
   rate = (((Kf * AC) * Dcluster) - (Kr * ACD))
   with Kf = (kmem / 602.0 / 0.01) um2.s-1.molecules-1, Kr = 0 s-1
   in PM
4. r2: AD [PM] + A [cell] <=> AD [PM] + AD [PM]
   rate = (((Kf * AD) * A) - ((Kr * AD) * AD))
   with Kf = kDydy s-1.uM-1, Kr = 0 um2.s-1.molecules-1
   in PM
5. r3: ACD [PM] + AC [PM] <=> ACD [PM] + ACD [PM]
   rate = (((Kf * ACD) * AC) - ((Kr * ACD) * ACD))
   with Kf = (kDydy / 602.0 / 0.01) um2.s-1.molecules-1, Kr = 0 um2.s-1.molecules-1
   in PM
6. r4: AD [PM] + AC [PM] <=> AD [PM] + ACD [PM]
   rate = (((Kf * AD) * AC) - ((Kr * AD) * ACD))
   with Kf = (kDydy / 602.0 / 0.01) um2.s-1.molecules-1, Kr = 0 um2.s-1.molecules-1
   in PM
7. r5: ACD [PM] + A [cell] <=> ACD [PM] + AD [PM]
   rate = (((Kf * ACD) * A) - ((Kr * ACD) * AD))
   with Kf = kDydy s-1.uM-1, Kr = 0 um2.s-1.molecules-1
   in PM

Parameters
common_delta_A = 1 s-1; DA = 27.7 um2.s-1; DB = 39 um2.s-1; DC = 0.8 um2.s-1; commonsigma = 0.001 um; konAB = 0.05 uM-1.s-1; koffAB = 1 s-1; konAC = 2 uM-1.s-1; koffAC = 1 s-1; konBC = ((4.4 * (10.0 ^ 5.0)) * (10.0 ^  - 6.0)) uM-1.s-1; koffBC = 1 s-1; NA = (6.022 * (10.0 ^ 23.0)) 1
convLtoum3 = (10.0 ^ 15.0) 1; mathematicakonBC = 2 uM-1.s-1; kfrev = 0.09; kbrev = 0.146; kmem = 0.017; kDydy = 0.034